Zyx (MGI:MGI:103072)
GO-CAM causal activity model. Organism: Mus musculus.

Annotated activities:
- Zyx acts causally upstream of or within cellular response to type II interferon [direct assay: PMID 19144319]
- Zyx has protein binding; input Lasp1 [physical interaction: PMID 15465019]
Other statements:
- Zyx (located in adherens junction) [sequence orthology: PMID 8940160]
- Zyx (located in focal adhesion) [direct assay: PMID 24841562]
- Zyx (located in phagocytic vesicle) [direct assay: PMID 19144319]